Curated chemical-gene interactions, Comparative Toxicogenomics Database
Organism: Homo sapiens

The compound results in decreased activity of protein:
- NOX1 (PMID 16393473)

Compound: rossicaside B (MeSH C547390)
